Reaction: 3,6-Dideoxy-3-oxo-dTDP-D-glucose <-> dTDP-3-oxo-4,6-dideoxy-D-glucose (SABIO-RK)